Class: protein

Ligands:
1. GDC-0152 (antagonist, family selective; pKi 7.8; human; PMID 22413863)

Target: baculoviral IAP repeat containing 7
Family: Inhibitors of apoptosis (IAP) protein family
Genes: human BIRC7; mouse Birc7; rat Birc7